Pathway figure: Notch and Wnt/Beta-catenin signaling pathway play important roles in activating liver cancer stem cells
Paper: Notch and Wnt/β-catenin signaling pathway play important roles in activating liver cancer stem cells. Ronghua Wang, et al. Oncotarget. 2016 Feb 2;7(5):5754-5768. PMC4868719, F7
Automatic matches of the figure's words to Homo sapiens gene names (unchecked): WNT3A, APC, HES1, CCND1, HEY1

Caption: The destruction complex in Wnt/β-catenin signaling is composed of Axin, APC and GSK3β. When the destruction complex of is inactivated by Wnt (Wnt3a) or BIO, dephosphorylated (active) β-catenin functions as a transcriptional activator with LEF/TCF. We show that Notch1 may be the downstream of Wnt/β-catenin. Active β-catenin protein levels can be negatively regulated by interaction with Notch. NECD, Notch extracellular domain; NICD, Notch intracellular domain.
